CXCR4: innate immunity interactions
Curated in InnateDB. Organism: Homo sapiens.

- ATF1 interacts with CXCR4 (physical association). chromatin immunoprecipitation assay, epithelial cell, breast adenocarcinoma cell line, PMID 17130833
- CCR2 interacts with CXCR4 (physical association). bioluminescence resonance energy transfer, epithelial cell, embryonic kidney cell line, PMID 19758998
- CCR5 interacts with CXCR4 (physical association). fluorescent resonance energy transfer, epithelial cell, embryonic kidney cell line, PMID 18923649; bioluminescence resonance energy transfer, epithelial cell, embryonic kidney cell line, PMID 19758998; competition binding, epithelial cell, ovary, PMID 19758998
- CD164 interacts with CXCR4 (physical association). anti bait coimmunoprecipitation, T cell, T-lymphocyte cell line, PMID 17077324; anti bait coimmunoprecipitation, PMID 24094005
- CXCR4 interacts with CD4 (physical association). coimmunoprecipitation, T cell, T-lymphoblastic leukemia cell line, PMID 19066282; affinity chromatography technology, PMID 10816381; affinity chromatography technology, PMID 14592831
- CXCR4 interacts with CEBPD (physical association; CXCR4 dna). chromatin immunoprecipitation assay, keratinocyte, breast, PMID 21072181; chromatin immunoprecipitation array, keratinocyte, breast, PMID 21072181
- CXCR4 interacts with CXCL12 (physical association). nuclear magnetic resonance, PMID 16725153
- CXCR4 interacts with FLOT1 (physical association). anti bait coimmunoprecipitation, T cell, peripheral blood mononuclear cell, PMID 17634952
- CXCR4 interacts with HSPA1B (physical association). anti tag coimmunoprecipitation, epithelial cell, embryonic kidney cell line, PMID 17715399
- CXCR4 interacts with HSPA8 (physical association). coimmunoprecipitation, epithelial cell, embryonic kidney cell line, PMID 16365278
- CXCR4 interacts with ITGA4 (physical association). coimmunoprecipitation, B cell, bone marrow, PMID 18448868; anti bait coimmunoprecipitation, T cell, T-lymphocyte cell line, PMID 17077324
- CXCR4 interacts with JUN (physical association). chromatin immunoprecipitation assay, epithelial cell, breast adenocarcinoma cell line, PMID 17130833
- CXCR4 interacts with PHB2 (physical association). anti tag coimmunoprecipitation, epithelial cell, embryonic kidney cell line, PMID 17715399
- CXCR4 interacts with SP3 (physical association). electrophoretic mobility supershift assay, T cell, peripheral blood, PMID 9379028
- CXCR4 interacts with USF1 (transcriptional regulation). electrophoretic mobility supershift assay, T cell, peripheral blood, PMID 10229837
- CXCR4 physically associates with CXCR4 (physical association). bioluminescence resonance energy transfer, epithelial cell, embryonic kidney cell line, PMID 19758998
- CXCR4 physically interacts with CXCL12 (physical interaction). pull down, PMID 19837984; unspecified method, PMID 15183061
- CXCR4 physically interacts with USF1 (physical interaction). electrophoretic mobility shift assay, PMID 10229837
- FTH1 interacts with CXCR4 (physical association). anti tag coimmunoprecipitation, epithelial cell, embryonic kidney cell line, PMID 17056593
- GNA11 physically interacts with CXCR4 (physical interaction). coimmunoprecipitation, T cell, T-lymphocyte cell line, PMID 17998387
- HADHA interacts with CXCR4 (physical association). anti tag coimmunoprecipitation, epithelial cell, embryonic kidney cell line, PMID 17715399
- HIF1A interacts with CXCR4 (physical association). unspecified method, PMID 16840440; chromatin immunoprecipitation assay, endothelial cell, umbilical vein endothelial cell line, PMID 20007689; chromatin immunoprecipitation assay, renal cell carcinoma cell line, PMID 17083723
- IRF1 interacts with CXCR4 (physical association). chromatin immunoprecipitation assay, microglial cell, microglial cell line, PMID 21447649
- IRF2 interacts with CXCR4 (physical association). chromatin immunoprecipitation assay, microglial cell, microglial cell line, PMID 21447649
- ITGA5 interacts with CXCR4 (physical association). anti bait coimmunoprecipitation, T cell, T-lymphocyte cell line, PMID 17077324
- JAK2 interacts with CXCR4 (physical association). coimmunoprecipitation, T cell, acute lymphoblastic leukemia cell line, PMID 10506573; affinity chromatography technology, PMID 10506573
- JAK3 interacts with CXCR4 (physical association). coimmunoprecipitation, T cell, acute lymphoblastic leukemia cell line, PMID 10506573; affinity chromatography technology, PMID 10506573
- KLF4 interacts with CXCR4 (physical association; CXCR4 dna). chromatin immunoprecipitation assay, T cell, T-lymphocyte cell line, PMID 25644173
- KTN1 interacts with CXCR4 (physical association). anti tag coimmunoprecipitation, epithelial cell, embryonic kidney cell line, PMID 17715399
- LASP1 interacts with CXCR4 (physical association). pull down, epithelial cell, embryonic kidney cell line, PMID 20419088
- LASP1 physically interacts with CXCR4 (physical interaction). pull down, PMID 20419088
- MOGS interacts with CXCR4 (physical association). anti tag coimmunoprecipitation, epithelial cell, embryonic kidney cell line, PMID 17715399
- MYC interacts with CXCR4 (transcriptional regulation). electrophoretic mobility supershift assay, T cell, peripheral blood, PMID 10229837
- MYC physically interacts with CXCR4 (physical interaction). electrophoretic mobility shift assay, PMID 10229837
- NPM1 interacts with CXCR4 (physical association). anti tag coimmunoprecipitation, epithelial cell, embryonic kidney cell line, PMID 17715399
- NRF1 interacts with CXCR4 (physical association). electrophoretic mobility supershift assay, T cell, peripheral blood, PMID 9379028; chromatin immunoprecipitation assay, rhabdomyosarcoma cell line, PMID 20068066
- PIK3CG physically interacts with CXCR4 (physical interaction). coimmunoprecipitation, T cell, T-lymphocyte cell line, PMID 17998387
- PLEC interacts with CXCR4 (physical association). anti tag coimmunoprecipitation, epithelial cell, embryonic kidney cell line, PMID 18155192
- PPIA interacts with CXCR4 (physical association). anti tag coimmunoprecipitation, epithelial cell, embryonic kidney cell line, PMID 17991743
- RELA interacts with CXCR4 (physical association). chromatin immunoprecipitation array, epithelial cell of lung, lung adenocarcinoma cell line, PMID 18502034; chromatin immunoprecipitation assay, epithelial cell, breast adenocarcinoma cell line, PMID 21383699
- SP1 interacts with CXCR4 (physical association). electrophoretic mobility supershift assay, T cell, peripheral blood, PMID 9379028
- USF2 interacts with CXCR4 (physical association). unspecified method, PMID 10229837; electrophoretic mobility supershift assay, T cell, peripheral blood, PMID 10229837
- YY1 interacts with CXCR4 (physical association). chromatin immunoprecipitation assay, rhabdomyosarcoma cell line, PMID 20068066
- YY1 interacts with CXCR4 (physical association). electrophoretic mobility supershift assay, epithelial cell, breast adenocarcinoma cell line, PMID 15805285
- YY1 interacts with CXCR4 (transcriptional regulation). electrophoretic mobility supershift assay, T cell, peripheral blood, PMID 10229837
- YY1 physically interacts with CXCR4 (physical interaction). electrophoretic mobility shift assay, PMID 10229837
- ZAP70 physically interacts with CXCR4 (physical interaction). coimmunoprecipitation, T cell, T-lymphocyte cell line, PMID 17998387